Automatic matches of the figure's words to Homo sapiens gene names (unchecked): TNFSF10, DIABLO, BCL2, FADD

Caption: Apoptosis pathways. Apoptosis pathways can be initiated by liga-tion of death receptors such as TRAIL receptors (TRAIL-Rs) by their respective ligands, e.g. TRAIL, followed by receptor trimerization, recruitment of adaptor molecules (FADD) and activation of caspase-8 (receptor pathway). The mitochondrial pathway is initiated by the release of apoptogenic factors such as cytochrome c or Smac from mitochondria in the cytosol. Apoptosis can be inhibited by Bcl-2 or by ‘inhibitor of apoptosis proteins’ (IAPs). Smac promotes apoptosis by neutralizing IAP-mediated inhibition of caspase-3 and -9. See text for more details.
Paper: Apoptosis pathways and their therapeutic exploitation in pancreatic cancer. Simone Fulda. J Cell Mol Med. 2009 Jul;13(7):1221-1227. PMC4496136, F1
Pathway figure: Apoptosis pathways
